Endosymbiont Tremblaya phenacola influences the reproduction of cotton mealybugs by regulating the mechanistic target of rapamycin pathway
Endosymbiont Tremblaya phenacola influences the reproduction of cotton mealybugs by regulating the mechanistic target of rapamycin pathway. Jianyang Bai, et al. ISME J. 2024 Jan;18(1):wrae052. PMC11014885, F4

Complementary amino acid synthesis pathways of the cotton mealybug and T. phenacola PSOL; (A) the patterns diagram of valine, leucine, and isoleucine synthesis; (B) cysteine synthesis; (C) histidine synthesis; (D) phenylalanine, tyrosine, and tryptophan synthesis.

Automatic matches of the figure's words to Homo sapiens gene names (unchecked): SUOX, BPNT1, ETHE1
